MNXR166239: beta-ketoacyl-[acyl-carrier-protein] synthase I

Reaction: a fatty acyl-[ACP] (MNXM1090837) + carboxyacetyl-[acyl-carrier protein] (MNXM731937) = holo-[ACP] (MNXM1091285) + a 3-oxoacyl-[ACP] (MNXM1091332) + CO2 (MNXM13)
Not balanced or not checked.
EC numbers: 2.3.1.41 (beta-ketoacyl-[acyl-carrier-protein] synthase I)

The same reaction in each source database:
- Rhea 22836: a fatty acyl-[ACP] + malonyl-[ACP] + H(+) = a 3-oxoacyl-[ACP] + holo-[ACP] + CO2
